Transcription factor: TTF2 (transcription termination factor 2)
Species: Homo sapiens
Database: TRRUST v2
Content: regulatory links found by sentence-based text mining and checked by hand

Activated targets (1):
- TPO (thyroid peroxidase): PMID 8602863

Targets, direction not stated (1):
- TSG101 (tumor susceptibility 101): PMID 21556761
